Pyrroline-5-carboxylate reductase 2 (PYCR2, UniProt Q96C36)

Organism: Homo sapiens
EC: 1.5.1.2
Copies in the complex: 10

Reactions catalysed
L-Proline + NAD => 1-Pyrroline-5-carboxylic acid + NADH
4-Hydroxyproline + NAD => Pyrroline hydroxycarboxylic acid + NADH

Function
Housekeeping enzyme that catalyzes the last step in proline biosynthesis. In some cell types, such as erythrocytes, its primary function may be the generation of NADP(+). Can utilize both NAD and NADP. Has higher affinity for NADP, but higher catalytic efficiency with NADH.